Organism: Buchnera aphidicola subsp. Pemphigus spyrothecae

Sub-pathway: L-tryptophan from chorismate
Step 1 of 5: Anthranilate synthase component 1, gene trpE, UniProt Q9ZER9, EC 4.1.3.27
  chorismate + L-glutamine = anthranilate + pyruvate + L-glutamate + H(+) [RHEA:21732]
  Cofactors: Mg(2+)
  Regulation: Feedback inhibited by tryptophan.

Pathway: L-tryptophan biosynthesis (amino-acid biosynthesis) in Buchnera aphidicola subsp. Pemphigus spyrothecae.
